Brassinosteroid signaling (PW122322)

Organism: Arabidopsis thaliana
Category: Signaling

Compounds and other labels in the diagram
D-Mannose; Hydrogen Ion; tRNA(Ala)